FAF2 (Fas associated factor family member 2)
Homo sapiens, UbiBrowser, known E3 ligase substrates

E3 family: Other

Substrates (1):
- NF1 (neurofibromin 1): PMID 20160012
